RAPGEF4 (Rap guanine nucleotide exchange factor (GEF) 4)
Signalling relations curated in SPIKE. Organism: Homo sapiens.

Member of: GEFs (family)
Interacts with: UBA52 (IP) [PMID 16713569]; WEE1 (IP) [PMID 16713569]; PRKCE (IP) [PMID 16713569]; DHFR (IP) [PMID 16713569]; AGPAT3 (IP) [PMID 16713569]; RGS12 (IP) [PMID 16713569]; RWDD1 (IP) [PMID 16713569]; RPS7 (IP) [PMID 16713569]; RPS9 (IP) [PMID 16713569]; RPL27 (IP) [PMID 16713569]; RPL27A (IP) [PMID 16713569]; RRAS2 (IP) [PMID 16713569]; CDC25C (IP) [PMID 16713569]; PTEN (IP) [PMID 16713569]; HSD17B10 (IP) [PMID 16713569]; RIMS2 (IP) [PMID 16713569]; SLC39A10 (IP) [PMID 16713569]; ATXN1 (IP) [PMID 16713569]; CDC25B (IP) [PMID 16713569]; PPIF (IP) [PMID 16713569]; ADAMTS9 (IP) [PMID 16713569]; PHPT1 (IP) [PMID 16713569]